Compound: Beryllium
KEGG compound C16460

Properties:
* Formula: Be
* Exact mass: 9.0122
* Mol weight: 9.01

Cross-references:
* CAS: 7440-41-7
* PubChem: 47205756
* ChEBI: 33787
* J-GLOBAL: J1.852J
